Operon: ybaL
Species: Escherichia coli K-12 MG1655
Database: RegulonDB 14.5
Location: 501562-503238, reverse strand
Promoter sequences: the transcription start is the capital letter

Genes in order:
1. ybaL (b0478): putative transporter YbaL

Transcription units:
- ybaL, from promoter ybaLp, start -57 from ybaL, sequence ctgcaaaattcaataattattcatgaacatcatcaatgaaattgtcataaactattacctGtaattttggttttcccggcc. Weak evidence.
